phlorizin synthase
Rhea reaction RHEA:51576

Enzyme classification: EC 2.4.1.357, phlorizin synthase
Equation: phloretin + UDP-alpha-D-glucose = phlorizin + UDP + H(+)
Left side:
- phloretin: CHEBI:17276; formula C15H14O5, charge 0; SMILES O=C(CCc1ccc(O)cc1)c1c(O)cc(O)cc1O
- UDP-alpha-D-glucose [UDP-α-D-glucose(2−)]: CHEBI:58885; formula C15H22N2O17P2, charge -2; SMILES O=c1ccn([C@@H]2O[C@H](COP(=O)([O-])OP(=O)([O-])O[C@H]3O[C@H](CO)[C@@H](O)[C@H](O)[C@H]3O)[C@@H](O)[C@H]2O)c(=O)[nH]1
Right side:
- phlorizin: CHEBI:8113; formula C21H24O10, charge 0; SMILES O=C(CCc1ccc(O)cc1)c1c(O)cc(O)cc1O[C@@H]1O[C@H](CO)[C@@H](O)[C@H](O)[C@H]1O
- UDP [UDP(3−)]: CHEBI:58223; formula C9H11N2O12P2, charge -3; SMILES O=c1ccn([C@@H]2O[C@H](COP(=O)([O-])OP(=O)([O-])[O-])[C@@H](O)[C@H]2O)c(=O)[nH]1
- H(+) [hydron]: CHEBI:15378; formula H, charge 1; SMILES [H+]
Reaction SMILES (left to right): O=C(CCC1=CC=C(O)C=C1)C1=C(O)C=C(O)C=C1O.O=C1C=CN([C@@H]2O[C@H](COP(=O)([O-])OP(=O)([O-])O[C@H]3O[C@H](CO)[C@@H](O)[C@H](O)[C@H]3O)[C@@H](O)[C@H]2O)C(=O)N1>>O=C(CCC1=CC=C(O)C=C1)C1=C(O)C=C(O)C=C1O[C@@H]1O[C@H](CO)[C@@H](O)[C@H](O)[C@H]1O.O=C1C=CN([C@@H]2O[C@H](COP(=O)([O-])OP(=O)([O-])[O-])[C@@H](O)[C@H]2O)C(=O)N1.[H+]
Status: approved, chemically balanced.
Cross-references: MetaCyc RXN-11465; KEGG R12088
Comment: Cited by: "Cloning and heterologous expression of glycosyltransferases from Malus x domestica and Pyrus communis, which convert phloretin to phloretin 2'-O-glucoside (phloridzin)." Gosch C., Halbwirth H., Schneider B., Holscher D., Stich K. Plant Sci. 178:299-306(2010)

Enzymes curated in Swiss-Prot (3 proteins, 2 organisms):
- Malus domestica (Apple) (Pyrus malus): UGT88F1, Phloretin 2'-O-glucosyltransferase (B3TKC8; physiological direction left-to-right; experimental; PMID:18573104); UGT88F1, Phloretin 2'-O-glucosyltransferase (D3UAG5; physiological direction left-to-right; by similarity)
- Pyrus communis (Pear) (Pyrus domestica): UGT88F2, Phloretin 2'-O-glucosyltransferase (D3UAG3; experimental)

Literature: PMID:20356611, PMID:18573104
